Curated chemical-gene interactions, Comparative Toxicogenomics Database
Organism: Homo sapiens

The compound binds to protein modified form:
- AGT (PMID 31144504)

Interactions in context:
- 4-oxo-2-nonenal promotes the reaction [the compound binds to AGT protein modified form] (PMID 31144504)
- AGT protein modified form results in increased chemical synthesis of [the compound binds to AGT protein modified form] (PMID 31144504)
- [Ascorbic Acid co-treated with Copper Sulfate] promotes the reaction [AGT protein modified form results in increased chemical synthesis of [the compound binds to AGT protein modified form]] (PMID 31144504)
- Losartan inhibits the reaction [[AGT protein modified form co-treated with Ascorbic Acid co-treated with Copper Sulfate] results in increased chemical synthesis of [the compound binds to AGT protein modified form]] (PMID 31144504)

Compound: pyruvamide (MeSH C009144)
